# Glg1, golgi glycoprotein 1 (Rattus norvegicus)

Lipid-related gene in the LIPID MAPS Proteome Database (LMP012597). Gene ID 29476. UniProt Q62638.

Synonyms: Selel; MG-160;
Map Location: 19q12
Summary: a Golgi resident sialoglycoprotein that binds basic fibroblast growth factor [RGD, Feb 2006]
KEGG pathways: Cell adhesion molecules (CAMs)
GO function: fibroblast growth factor binding (IDA)
GO process: intracellular protein transport (NAS)
GO component: Golgi medial cisterna (IDA); Golgi membrane (IEA); integral component of membrane (IEA); intracellular membrane-bounded organelle (IDA)
Domains: Cys-rich_GLG1_repeat; Cys-rich_GLG1_repeat_euk